# Neurotrophins
Organism: Homo sapiens
Source: Raredon 2019

Ligand -> receptor pairs (+ joins subunits):
- BDNF -> NTRK2
- NTF3 -> NTRK2
- NTF3 -> NTRK3

Ligand-side genes: BDNF (Neurotrophic factor BDNF precursor form); NTF3 (Neurotrophin-3)
Receptor genes: NTRK2 (BDNF/NT-3 growth factors receptor); NTRK3 (NT-3 growth factor receptor)